A drug

[Properties]
Formula: C14H21NO7S
Exact mass: 347.1039
Mol weight: 347.39

[Efficacy]
Antibacterial, Cell wall biosynthesis inhibitor, beta-Lactamase inhibitor, Synergist (penicilline/cephalosporin)

[Targets]
beta-lactamases

[Interactions]
Drug interaction

[Class]
Antibacterial
DG01710  beta-Lactam antibiotic
DG01713  Penicillin skeleton group
DG01480  Penicillin
DG01479  beta-Lactamase inhibitor

The drug described above: Sulbactam pivoxil (USAN)
KEGG drug D03706

[Classification]
Anatomical Therapeutic Chemical (ATC) classification > J ANTIINFECTIVES FOR SYSTEMIC USE > J01 ANTIBACTERIALS FOR SYSTEMIC USE > J01C BETA-LACTAM ANTIBACTERIALS, PENICILLINS > J01CG Beta-lactamase inhibitors > J01CG01 Sulbactam
Drug groups > Antibacterial > DG01710  beta-Lactam antibiotic > DG01713  Penicillin skeleton group > DG01480  Penicillin > DG00545  Sulbactam
Drug groups > Antibacterial > DG01479  beta-Lactamase inhibitor > DG00545  Sulbactam
Antimicrobials > Antibacterials > Cell wall biosynthesis inhibitor, beta-lactam > beta-Lactamase inhibitor

[Comment]
ATC code: J01CG01
Chemical structure group: DG00545

[Cross-references]
CAS: 69388-79-0
PubChem: 17397797
LigandBox: D03706
NIKKAJI: J19.106J
